Pathway figure: Current Antiplatelet Treatment Strategy in Patients with Diabetes Mellitus
Paper: Current Antiplatelet Treatment Strategy in Patients with Diabetes Mellitus. Jung Hwa Jung, et al. Diabetes Metab J. 2015 Apr;39(2):95-113. PMC4411553, F4
Automatic matches of the figure's words to Homo sapiens gene names (unchecked): IL1A, ITGB3, ITGA2B

Caption: . Metabolic pathway of P2Y12 receptor inhibitors. Adapted from Levine et al., with permission from Nature Publishing Group []. MDR1, multidrug resistance protein 1; hCE, human carboxylesterase; CYP, cytochrome P450; ADP, adenosine diphosphate; GP, glycoprotein.
